MNXR110828: R07120

Reaction: S-(Formylmethyl)glutathione = S-(2-hydroxyethyl)glutathione
Not balanced or not checked.
Compounds:
- S-(Formylmethyl)glutathione (MNXM1103518; chebi:34962), C12H19N3O7S, charge 0, SMILES N[C@@H](CCC(=O)N[C@@H](CSCC=O)C(=O)NCC(=O)O)C(=O)O
- S-(2-hydroxyethyl)glutathione (MNXM5922; chebi:35896), C12H21N3O7S, charge 0, SMILES N[C@@H](CCC(=O)N[C@@H](CSCCO)C(=O)NCC(=O)O)C(=O)O

The same reaction in each source database:
- KEGG R07120: S-(Formylmethyl)glutathione <=> S-(2-Hydroxyethyl)glutathione
- ModelSEED rxn04923 (R07120): 2 H+ + S-(Formylmethyl)glutathione = S-(2-Hydroxyethyl)glutathione
- ModelSEED rxn33584 (rxn935_v): 2 H+ + S-(Formylmethyl)glutathione = S-(2-Hydroxyethyl)glutathione
- ModelSEED rxn33586 (rxn935_p): 2 H+ + S-(Formylmethyl)glutathione = S-(2-Hydroxyethyl)glutathione
- ModelSEED rxn33587 (rxn935_r): 2 H+ + S-(Formylmethyl)glutathione = S-(2-Hydroxyethyl)glutathione
- ModelSEED rxn33590 (rxn935_m): 2 H+ + S-(Formylmethyl)glutathione = S-(2-Hydroxyethyl)glutathione
- VMH HMR_7106: 2 h + S-(Formylmethyl)glutathione => S-(2-Hydroxyethyl)glutathione
